Adenylate cyclase-cAMP pathway
Hydroxycarbamide Decreases Sickle Reticulocyte Adhesion to Resting Endothelium by Inhibiting Endothelial Lutheran/Basal Cell Adhesion Molecule (Lu/BCAM) through Phosphodiesterase 4A Activation. Vicky Chaar, et al. J Biol Chem. 2014 Apr 18;289(16):11512-11521. PMC4036286, F6

Adenylate cyclase-cAMP pathway. Adenylate cyclase is activated by G protein-coupled receptors in response to extracellular stimuli. Adenylate cyclase converts ATP to cAMP which activates serine/threonine kinases PKA and Akt leading to activation of effector proteins such as adhesion proteins at the cell surface. cAMP is hydrolyzed to AMP by phosphodiesterases such as PDE4A whose function is activated by PKA-dependent phosphorylation (a feedback loop controlling cAMP levels). Our results indicate that hydroxycarbamide treatment is associated with an increase in PDE4A expression.

Possible Homo sapiens genes, matched automatically to the figure's text: PRKAR2B, PRKACA, AKT1, PRKAR2A, AKT2, PDE4A, MFAP1, PRKAR1B, PRKACB, AKT3, PRKACG, PRKAR1A
